Protein: ELL (elongation factor for RNA polymerase II)
Organism: Homo sapiens
Source: PhosphoSitePlus regulatory sites
Protein type: Nuclear receptor co-regulator; Oncoprotein; Transcription initiation complex
UniProt: P55199

Modified sites with a known effect (2):
- K5 acetylation: ___MAALkEDRSYGL | function: protein degradation | PMID 32152128
- K29 acetylation: KVSVFHVkLTDSALR | domain ELL | function: protein degradation | PMID 32152128
